PhnF regulon
Desulfovibrio desulfuricans G20, RegPrecise 3

Biological process: Phosphonate utilization
Regulator family: GntR/Others
Regulator locus tag: Dde_3327
Regulog: PhnF - Desulfovibrionales
Regulator type: Transcription factor
Size: 10 genes in 2 operons
Method: comparative genomics reconstruction; positions are relative to the first gene's start codon

Regulated operons:
- phnF. Site: GGTTGTCTAGATAACT at -112 (score 5.6). Genes: phnF (Dde_3327): Transcriptional regulator for phosphonate utilization, GntR family.
- phnG-phnH-phnI-phnJ-phnK-phnL-phnM-rcsF-phnN. Site: AGTTATCTAGACAACC at -40 (score 5.7). Genes: phnG (Dde_3328): Methylphosphonate degradation complex, carbon-phosphorus lyase subunit PhnG; phnH (Dde_3329): Methylphosphonate degradation complex, carbon-phosphorus lyase subunit PhnH; phnI (Dde_3330): Methylphosphonate degradation complex, carbon-phosphorus lyase subunit PhnI; phnJ (Dde_3331): Methylphosphonate degradation complex, carbon-phosphorus lyase subunit PhnJ; phnK (Dde_3332): Methylphosphonate degradation complex, carbon-phosphorus lyase subunit PhnK; phnL (Dde_3333): Methylphosphonate degradation complex, carbon-phosphorus lyase subunit PhnL; phnM (Dde_3334): Alpha-D-ribose-1-methylphosphonate-5-triphosphate hydrolase; rcsF (Dde_3335): Protein RcsF involved in phosphonates utilization; phnN (Dde_3336): Ribose 1,5-bisphosphokinase activity (phosphoribosyl diphosphate forming).
